Ehf (ets homologous factor)
Mus musculus, TRRUST v2

Content: regulatory links found by sentence-based text mining and checked by hand

Targets, direction not stated (1):
- Tlr11 (toll-like receptor 11): PMID 19801549
